Ortholog: hemagglutinin component HA-17
KEGG ortholog K16625
Symbol: ha-17

Pathways
  Two-component system (map02020)

Functional classification
  KEGG Orthology (KO) > Brite Hierarchies > Protein families: signaling and cellular processes > Bacterial toxins
  Bacterial toxins > Type III toxins: Intracellular toxins > Metalloprotease > Botulinum neurotoxin (BoNT)

References
  Fujinaga Y et al. Molecular construction of Clostridium botulinum type C progenitor toxin and its gene organization. Biochem Biophys Res Commun 205:1291-8 (1994) PMID:7802661
  Popoff MR and Bouvet P. Clostridial toxins. Future Microbiol 4:1021-64 (2009) PMID:19824793
  Ohyama T. [Function and subunit structure of botulinum toxin]. Tanpakushitsu Kakusan Koso 51:2334-40 (2006) PMID:17154059
